RPL21A (SGD:S000000395)
GO-CAM causal activity model. Organism: Saccharomyces cerevisiae S288C.

Annotated activities:
- RPL21A acts in cytoplasmic translation [PMID 11983894]
- RPL21A has structural constituent of ribosome [PMID 11983894]
Other statements:
- RPL21A (part of cytosolic large ribosomal subunit) [PMID 11983894]